Egfl6 (MGI:MGI:1858599)
Organism: Mus musculus
Type: Gene Ontology causal activity model

Annotated activities:
- Egfl6 acts causally upstream of or within positive regulation of cell-substrate adhesion [PMID 18757743]
- Egfl6 acts causally upstream of or within extracellular matrix organization [PMID 18757743]
Other statements:
- Egfl6 (located in basement membrane) [PMID 18757743]
- Egfl6 (located in extracellular matrix) [PMID 18757743]